Reaction class: C1b-C2a:O2b-*:C2b-C2b; C2c-C1d:*-O1a:C1a+C1b+C2b-C1a+C1b+C2b
KEGG reaction class RC01821 (atom-type changes at the reaction centre, the different atoms and the matched atoms)

Substrate-product pairs
- Geranyl diphosphate / (-)-Linalool
- Geranyl diphosphate / (+)-Linalool
- Geranylgeranyl diphosphate / (E,E)-Geranyllinalool
- trans,trans-Farnesyl diphosphate / Nerolidol
- trans,trans-Farnesyl diphosphate / (3R,6E)-Nerolidol
- Sclareol / Copal-8-ol diphosphate
- Tuberculosinyl diphosphate / (13S)-Isotuberculosinol
- (+)-Kolavelool / (+)-Kolavenyl diphosphate

Reactions
- Geranyl diphosphate + H2O <=> (+)-Linalool + Diphosphate (R07631)
- Geranyl diphosphate + H2O <=> (-)-Linalool + Diphosphate (R07632)
- trans,trans-Farnesyl diphosphate + H2O <=> Nerolidol + Diphosphate (R08374)
- trans,trans-Farnesyl diphosphate + H2O <=> (3R,6E)-Nerolidol + Diphosphate (R09618)
- Copal-8-ol diphosphate + H2O <=> Sclareol + Diphosphate (R10241)
- Geranylgeranyl diphosphate + H2O <=> (E,E)-Geranyllinalool + Diphosphate (R10533)
- (+)-Kolavenyl diphosphate + H2O <=> (+)-Kolavelool + Diphosphate (R11787)

Pathways
- Monoterpenoid biosynthesis (rn00902)
- Diterpenoid biosynthesis (rn00904)
- Sesquiterpenoid and triterpenoid biosynthesis (rn00909)
- Metabolic pathways (rn01100)
- Biosynthesis of secondary metabolites (rn01110)

Orthologs
- (3S,6E)-nerolidol synthase [EC:4.2.3.48] (K14175)
- (3S)-linalool synthase [EC:4.2.3.25] (K15086)
- (3R)-linalool synthase [EC:4.2.3.26] (K15087)
- acyclic sesquiterpene synthase [EC:4.2.3.49 4.2.3.47 3.1.7.6] (K15793)
- geranyllinalool synthase [EC:4.2.3.144] (K17982)
- sclareol synthase [EC:4.2.3.141] (K20519)
- S-linalool synthase [EC:4.2.3.25] (K22049)
- (+)-kolavelool synthase [EC:3.1.7.12] (K22313)
